Berberine Alkaloids
Rattus norvegicus, Comparative Toxicogenomics Database, MeSH D001600

Interactions in context:
- [geniposide co-treated with phellodendrine co-treated with magnoflorine co-treated with Chlorogenic Acid co-treated with crocin co-treated with Flavonoids co-treated with Berberine Alkaloids] inhibits the reaction [[COL2A1 protein co-treated with Freund's Adjuvant] results in decreased abundance of Amino Acids] (PMID 24709313)
- [geniposide co-treated with phellodendrine co-treated with magnoflorine co-treated with Chlorogenic Acid co-treated with crocin co-treated with Flavonoids co-treated with Berberine Alkaloids] inhibits the reaction [[COL2A1 protein co-treated with Freund's Adjuvant] results in decreased abundance of Pantothenic Acid] (PMID 24709313)
- [geniposide co-treated with phellodendrine co-treated with magnoflorine co-treated with Chlorogenic Acid co-treated with crocin co-treated with Flavonoids co-treated with Berberine Alkaloids] inhibits the reaction [[COL2A1 protein co-treated with Freund's Adjuvant] results in decreased abundance of phenylpyruvic acid] (PMID 24709313)
- [geniposide co-treated with phellodendrine co-treated with magnoflorine co-treated with Chlorogenic Acid co-treated with crocin co-treated with Flavonoids co-treated with Berberine Alkaloids] inhibits the reaction [[COL2A1 protein co-treated with Freund's Adjuvant] results in increased abundance of Allantoin] (PMID 24709313)
- [geniposide co-treated with phellodendrine co-treated with magnoflorine co-treated with Chlorogenic Acid co-treated with crocin co-treated with Flavonoids co-treated with Berberine Alkaloids] inhibits the reaction [[COL2A1 protein co-treated with Freund's Adjuvant] results in increased abundance of Amino Acids] (PMID 24709313)
- [geniposide co-treated with phellodendrine co-treated with magnoflorine co-treated with Chlorogenic Acid co-treated with crocin co-treated with Flavonoids co-treated with Berberine Alkaloids] inhibits the reaction [[COL2A1 protein co-treated with Freund's Adjuvant] results in increased abundance of Carnitine] (PMID 24709313)
- [geniposide co-treated with phellodendrine co-treated with magnoflorine co-treated with Chlorogenic Acid co-treated with crocin co-treated with Flavonoids co-treated with Berberine Alkaloids] inhibits the reaction [[COL2A1 protein co-treated with Freund's Adjuvant] results in increased abundance of Citric Acid] (PMID 24709313)
- [geniposide co-treated with phellodendrine co-treated with magnoflorine co-treated with Chlorogenic Acid co-treated with crocin co-treated with Flavonoids co-treated with Berberine Alkaloids] inhibits the reaction [[COL2A1 protein co-treated with Freund's Adjuvant] results in increased abundance of Creatine] (PMID 24709313)
- [geniposide co-treated with phellodendrine co-treated with magnoflorine co-treated with Chlorogenic Acid co-treated with crocin co-treated with Flavonoids co-treated with Berberine Alkaloids] inhibits the reaction [[COL2A1 protein co-treated with Freund's Adjuvant] results in increased abundance of Creatinine] (PMID 24709313)
- [geniposide co-treated with phellodendrine co-treated with magnoflorine co-treated with Chlorogenic Acid co-treated with crocin co-treated with Flavonoids co-treated with Berberine Alkaloids] inhibits the reaction [[COL2A1 protein co-treated with Freund's Adjuvant] results in increased abundance of phenylacetylglycine] (PMID 24709313)
- [geniposide co-treated with phellodendrine co-treated with magnoflorine co-treated with Chlorogenic Acid co-treated with crocin co-treated with Flavonoids co-treated with Berberine Alkaloids] inhibits the reaction [[COL2A1 protein co-treated with Freund's Adjuvant] results in increased abundance of Succinic Acid] (PMID 24709313)
- [geniposide co-treated with phellodendrine co-treated with magnoflorine co-treated with Chlorogenic Acid co-treated with crocin co-treated with Flavonoids co-treated with Berberine Alkaloids] inhibits the reaction [[COL2A1 protein co-treated with Freund's Adjuvant] results in increased abundance of Uric Acid] (PMID 24709313)
- [geniposide co-treated with phellodendrine co-treated with magnoflorine co-treated with Chlorogenic Acid co-treated with crocin co-treated with Flavonoids co-treated with Berberine Alkaloids] inhibits the reaction [[COL2A1 protein co-treated with Freund's Adjuvant] results in increased abundance of Uridine] (PMID 24709313)
- [geniposide co-treated with phellodendrine co-treated with magnoflorine co-treated with Chlorogenic Acid co-treated with crocin co-treated with Flavonoids co-treated with Berberine Alkaloids] inhibits the reaction [[COL2A1 protein co-treated with Freund's Adjuvant] results in increased secretion of IL1B protein] (PMID 24709313)
